MNXR153229: precorrin-3B C(17)-methyltransferase

Reaction: S-adenosyl-L-homocysteine + 8 H(+) + Co-precorrin-4 = S-adenosyl-L-methionine + Cobalt-precorrin 3
Mass and charge balanced.
EC numbers: 2.1.1.131 (precorrin-3B C(17)-methyltransferase)

The same reaction in each source database:
- KEGG R05809: Cobalt-precorrin 3 + S-Adenosyl-L-methionine <=> Cobalt-precorrin 4 + S-Adenosyl-L-homocysteine
